BMP4 cellular signaling pathway including activators and inhibitors
Therapeutic Potential for Bone Morphogenetic Protein 4 in Human Malignant Glioma. Guifa Xi, et al. Neoplasia. 2017 Apr;19(4):261-270. PMC5342987, Figure 1

BMP4 cellular signaling pathway including activators and inhibitors. BMP4 may bind to preformed complexes (PFCs), in which, BMPR Type I and Type II receptors are bound at the cell surface; or to Type I receptors which then complex with Type II receptors to form BMP4 induced signaling complexes (BISCs). Co-binding partners (RGMs, DRAGON, BAMBI, etc.) may enhance BMP4 dimer binding of Type I receptors in both PFCs and BISCs. BMP4 receptor binding activates the canonical SMAD-dependent signal pathway, via phosphorylation of receptor associated SMADs (Smad1/5/8). Activated SMADs form complexes with Co-SMAD4, enter the nucleus and in combination with co-binding partners, such as p300 or STAT, act as transcription factors which drive neural and astroglial gene expression. Extracellular activators such as sulfated polysaccharides, BMP-1, or kielin and inhibitors of BMP4 including Noggin, Chordin, and Gremlin, enhance or inhibit activity of this signal pathway, respectively. Intracellular inhibitors SMAD6/7, Smurf1/2 and dorsomorphin may block pathway activity. BMP4 may also activate SMAD-independent pathways, for instance, MAPK/p38, JNK, Erk etc. Pseudo-receptors such as BAMBI can bind to BMP4 dimers, however these pseudo-receptor complexes do not activate downstream signaling cascades due to lack of kinase domains.

Automatic matches of the figure's words to Homo sapiens gene names (unchecked): SMURF1, SMURF2, BAMBI
